Possible Homo sapiens genes, matched automatically to the figure's text: TUG1, MIR300, FENDRR, MIR544A, MIR520E, ANCR, MIR421
Possible Mus musculus genes, matched automatically to the figure's text: Tug1, Fendrr, Mir421

Caption: ncRNA regulatory network map of acute myocardial infarction. The orange square indicates the module, and the yellow square indicates the ncRNA corresponding to the module
Paper: SCD leads to the development and progression of acute myocardial infarction through the AMPK signaling pathway. Lijie Wang, et al. BMC Cardiovasc Disord. 2021;21:197. PMC8059031, F3
Pathway figure: ncRNA regulatory network map of acute myocardial infarction
